Pathway: AMP biosynthesis via salvage pathway
Organism: Desulforapulum autotrophicum (strain ATCC 43914 / DSM 3382 / VKM B-1955 / HRM2) (Desulfobacterium autotrophicum)

Class: Purine metabolism

Sub-pathway: AMP from ADP
Step 1 of 1: Adenylate kinase, gene adk (HRM2_17050), UniProt C0QB12, EC 2.7.4.3
  AMP + ATP = 2 ADP [RHEA:12973]
  Location: Cytoplasm
  Function: Catalyzes the reversible transfer of the terminal phosphate group between ATP and AMP. Plays an important role in cellular energy homeostasis and in adenine nucleotide metabolism.
  Evidence for the pathway: by sequence model
